coenzyme F390 (adenosine) (cpd15862) in ModelSEED biochemistry

formula C39H43N10O24P2, charge -5, mass 1097.0

BiGG f390a

Formed in:
- ATP + coenzyme ferredoxin 420-2 (oxidized) <=> PPi + coenzyme F390 (adenosine) (rxn10466)
Consumed in:
- H2O + coenzyme F390 (adenosine) <=> AMP + H+ + coenzyme ferredoxin 420-2 (oxidized) (rxn10464)